Target: SNAPIN
Organism: Homo sapiens
Identifier: O95295
Protein name: SNARE-associated protein Snapin

Regulation collected from pathway and interaction resources:
- PRKACA (cAMP-dependent protein kinase catalytic subunit alpha) activates SNAPIN [Cui2007, HPRD, HPRD-phos, PhosphoPoint, PhosphoSite, SIGNOR, Wang, iPTMnet; PMID 11283605, 15269257, 21356520]
- LRRK2 (Leucine-rich repeat serine/threonine-protein kinase 2) inhibits SNAPIN [IntAct, Lit-BM-17, PhosphoSite, REACH, SIGNOR, Sparser, iPTMnet; PMID 23949442, 33922505]
- DDR1 (Epithelial discoidin domain-containing receptor 1) acts on SNAPIN [HPRD, PhosphoPoint, SPIKE; PMID 16169070]
- MET (Hepatocyte growth factor receptor) acts on SNAPIN [HPRD, PhosphoPoint; PMID 15546961]
- RNF13 (E3 ubiquitin-protein ligase RNF13) activates SNAPIN [SIGNOR; PMID 22890573]
- TOR1A (Torsin-1A) activates SNAPIN [SIGNOR; PMID 18167355]
- Signalling regulators without a cited paper, each acts on SNAPIN: CDK2 [HPRD, PhosphoSite, iPTMnet, phosphoELM]
- STAT1 (Signal transducer and activator of transcription 1-alpha/beta) regulates transcription of SNAPIN [HOCOMOCO, JASPAR, PAZAR, DoRothEA confidence C; PMID 17558387]
- Phosphorylation at Ser50 by PRKACA [HPRD, KEA, PhosphoSite, SIGNOR; PMID 11283605]
- Phosphorylation at Thr117 by LRRK2 [PhosphoSite, REACH, SIGNOR, Sparser; PMID 23949442, 33922505]
- Phosphorylation at Ser133 by CDK2 [HPRD, PhosphoSite, phosphoELM]
- Binding partners, no direction known: BLOC1S1 [HINT, HPRD, HuRI, IntAct, Lit-BM-17, SPIKE; PMID 15102850, 22203680, 33961781, 32296183, 17145710]; BLOC1S2 [HINT, HPRD, HuRI, IntAct, Lit-BM-17, SPIKE; PMID 15102850, 22203680, 23414517, 32296183, 17145710]; BLOC1S4 [HPRD, SPIKE; PMID 15102850, 17145710]; BLOC1S5 [HINT, HPRD; PMID 15102850, 33961781]; BLOC1S6 [HINT, HPRD, SPIKE; PMID 15102850, 22203680, 33961781, 17145710]; CCNH [HuRI, SPIKE; PMID 16169070]; DTNBP1 [HINT, HPRD, HuRI, IntAct, Lit-BM-17, SPIKE; PMID 15102850, 16448387, 22203680, 33961781, 23414517, 32296183, 26186194, 17145710]; EEF1G [HPRD, SPIKE; PMID 16169070]; ELP1 [HPRD, InnateDB, Lit-BM-17, SPIKE; PMID 16169070, 23414517]; ENTHD1 [HINT, HuRI, IntAct; PMID 33961781, 32296183]; EXOC1 [HINT, IntAct; PMID 33961781, 23414517, 31413325]; FSD2 [HuRI, IntAct; PMID 32296183]; GPRASP1 [HPRD, SPIKE; PMID 16169070]; HAP1 [HPRD, SPIKE; PMID 16169070, 16713569]; IKBIP [HuRI, IntAct; PMID 32296183]; IMMT [HPRD, SPIKE; PMID 16169070, 16713569]; INSYN1 [HINT, HuRI, IntAct; PMID 33961781, 32296183]; KAT5 [HPRD, SPIKE; PMID 16169070]; KAT7 [HPRD, SPIKE; PMID 16169070]; KIF5C [HPRD, SPIKE; PMID 16169070]; KRT24 [HuRI, IntAct; PMID 32296183]; KRT27 [HINT, HuRI, IntAct; PMID 33961781, 32296183]; LAMC1 [HPRD, Lit-BM-17, SPIKE; PMID 16169070, 23414517]; LRP12 [HPRD, SPIKE; PMID 12809483, 17145710]; RGS7 [HPRD, Lit-BM-17; PMID 12659861]; SLC14A2 [IntAct, Lit-BM-17; PMID 17702749]; SMAD2 [HPRD, SPIKE; PMID 15231748]; SNAP23 [HINT, HPRD; PMID 12877659, 15635093]; SPAG5 [HPRD, SPIKE; PMID 16169070, 16713569]; TRPV1 [Lit-BM-17, TRIP; PMID 15066994]

Intercellular roles and location: intracellular
NetPath pathways: Thymic stromal lymphopoietin (TSLP)